# meribatinib
Type: synthetic organic

Targets:
1. ABL proto-oncogene 1, non-receptor tyrosine kinase [ABL1] (allosteric modulator, inhibition; pIC50 8.5; human)
2. ABL proto-oncogene 1, non-receptor tyrosine kinase [ABL1] (allosteric modulator, inhibition; pIC50 8.9; human)